PMP22 (peripheral myelin protein 22)
Signalling relations curated in SPIKE. Organism: Homo sapiens.

Upstream: miR-29 inhibits (-) PMP22 [Verrier 2009, PMID 19170179]
Upstream: mir-9 inhibits (-) PMP22 [Lau 2008, PMID 18987208]
Interacts with: SIVA1 (Y2H) [PMID 16683188]; PEX19 (IP) [PMID 16189514]; MPZ (IP) [PMID 16189514]; CANX (IP) [PMID 16189514]